Mefenamic Acid
Xenopus laevis, Comparative Toxicogenomics Database, MeSH D008528

Interactions in context:
- [Mefenamic Acid affects the susceptibility to Triiodothyronine] which results in increased activity of THRB protein (PMID 28728110)
